TGFB2: pathway-derived functional interactions
Reactome functional interaction network. Organism: Homo sapiens.

TGFB2 acts on [activation] FKBP1A, NR2C2AP, SMAD1, SMAD2, SMAD4, SMAD5, SMAD6.
TGFB2 acts on and is acted on by [activation, catalysis] TGFBR1.
TGFB2 inhibits (-) and is acted on by [catalysis, inhibition, same complex, same reaction, shared input] TGFBR2.
TGFB2 is acted on by [catalysis, same reaction, shared input] TGFB1.
TGFB2 is acted on by [expression control] ATF1, ATF2, ATF3, CREB1, RARA, USF1, USF2.
TGFB2 is functionally linked, without direction, to [same complex, same reaction, shared input] TGFBR3.
TGFB2 is functionally linked, without direction, to [same complex, shared input] ARRB1, ARRB2, BGN, CDK4, DCN, FMOD, GIPC1, LTBP1, LTBP3.